SynGO synapse annotation of Rplp0
GO-CAM causal activity model. Organism: Rattus norvegicus.
Rationale: 18/5/2018 Pim rule: NAS_CPLX_1 rationale: Ribosomes are present in the axonal compartment (Fig.1, RL22 used as marker protein using the RiboTag mouse line; electron and fluorescence microscopy) and protein translation is shown to occur in this compartment (PMID:27321671). RLA0 is a generally accepted constituent of the ribosome. No functions of RLA0 are known independent from the ribosomal complex. Inference to term "translation (GO:0006412)" occurs_in "presynapse (GO:0098793)" is trivial. C_ref CC: SynGO ID #1681 ("presynaptic ribosome") P_inf CC: SynGO ID #617 P_inf CC additional: - Bayes et al.(2012), PMID:23071613, TableS1, prep:psd - Collins et al.(2006), PMID:16635246, consensus, prep:psd - Distler et al.(2014), PMID:25211037, Table S1, prep:synapse Complex membership: RLA0 protein is a fixed member of the 60S ribosomal subunit complex. - Shown in crystal structure (PMID:28138070, see Fig.1, name: uL10) - GO annotations to "structural constituent of ribosome (GO:0003735)" (ISO and IEA). Experimental description: "In brief, in the original method, forebrains of 30 days old untreated rats were homogenized in homogenization buffer ..". P. 988

Annotated activities:
1. activity of Rplp0 [author statement without traceable support: PMID 14532281]
   part of: translation at presynapse [PMID 14532281]

Gene products: Rplp0